Galactonate utilization: dgoR, dgoK, dgoA, dgoD, dgoT (SMP0565304)

Organism: Escherichia coli K-12
Category: Metabolite Pathway / Signaling

Summary:
The regulation of the dgoRKADT operon. The operon is inhibited by dgoR (Galactonate operon transcriptional repressor) and activated by galactonate. DgoR inhibits the operon by binding to two closely spaced inverted repeats in the cis-acting element, which overlap with the D-galactonate responsive dgo promoter. When galactonate is present, it binds to dgoR, causing conformational changes resulting in dgoR releasing the promoter. The operon has five products: dgoR, dgoK (2-dehydro-3-deoxygalactonokinase), dgoA (2-dehydro-3-deoxy-6-phosphogalactonate aldolase), dgoD (D-galactonate dehydratase) and dgoT (D-galactonate transporter). DgoK, dgoA and dgoD are enzymes used in the utilization of galactonate (galactonate to pyruvate and D-glyceraidehyde-3-phosphate). Galactonate is brought into the cell by dgoT transporter. DgoD is used to turn galactonate to 2-dehydro-3-deoxy-D-galactonate. DgoK is used to turn 2-dehydro-3-deoxy-D-galactonate to 2-dehydro-3-deoxy-D-galactonate-6-phosphate. DgoA is used to turn 2-dehydro-3-deoxy-D-galactonate-6-phosphate to pyruvate and D-glyceraidehyde-3-phosphate.

Genes in the diagram:
dgoR, crp, dgoT, dgoK, dgoA, dgoD

Compounds and other labels in the diagram:
2-dehydro-3-deoxy-D-galactonate; 2-dehydro-3-deoxy-D-galactonate 6-phosphate; Adenosine diphosphate; Adenosine triphosphate; D-Glyceraldehyde 3-phosphate; Galactonic acid; Hydrogen Ion; Promoter; Pyruvic acid; terminator; Water

References:
PMID 21124797, PMID 31890023, PMID 16369018, PMID 30455279, PMID 7686882, PMID 9278503, PMID 16738553, PMID 16397293, PMID 6280141, PMID 6280140